Beta5 beta6 beta7 and beta8 integrin cell surface interactions

Organism: Homo sapiens
Source: NCI-Nature Pathway Interaction Database integrin5_pathway

Steps (the source gives no order; links and order are inferred where one step's product is used by another):

Step 1: Complex assembly
Equation: uPA/uPAR {active, form 2} [plasma membrane] + alphav/beta5 Integrin [integral to membrane] -> uPA/uPAR/alphav/beta5 Integrin [integral to membrane]
Where:
  uPA/uPAR {active, form 2} = complex of uPA chain B (PLAU), uPA long chain A (PLAU), uPAR (PLAUR)
  alphav/beta5 Integrin = complex of beta5 Integrin (ITGB5), alphaV Integrin (ITGAV)
  uPA/uPAR/alphav/beta5 Integrin = complex of uPA chain B (PLAU), beta5 Integrin (ITGB5), uPA long chain A (PLAU), alphaV Integrin (ITGAV), uPAR (PLAUR)
References, PMID: 10537314, 8910604, 16882693
Followed by: step 2

Step 2: Complex assembly
Equation: Vitronectin (VTN) [extracellular matrix] + uPA/uPAR/alphav/beta5 Integrin [integral to membrane] -> uPA/uPAR/alphav/beta5 Integrin/Vitronectin [integral to membrane]
Where:
  uPA/uPAR/alphav/beta5 Integrin/Vitronectin = complex of uPA chain B (PLAU), Vitronectin (VTN), beta5 Integrin (ITGB5), uPA long chain A (PLAU), alphaV Integrin (ITGAV), uPAR (PLAUR)
References, PMID: 10537314, 12615913, 11051458, 8910604, 16882693

Step 3: Complex assembly
Equation: Fibronectin [extracellular matrix] + alphav/beta6 Integrin [integral to membrane] -> alphav/beta6 Integrin/Fibronectin [integral to membrane]
Where:
  Fibronectin = complex of 2 Fibronectin (FN1)
  alphav/beta6 Integrin = complex of alphaV Integrin (ITGAV), beta6 Integrin (ITGB6)
  alphav/beta6 Integrin/Fibronectin = complex of alphaV Integrin (ITGAV), 2 Fibronectin (FN1), beta6 Integrin (ITGB6)
References, PMID: 8120056, 15795319, 7626292, 9664040, 1532572

Step 4: Complex assembly
Equation: alphav/beta8 Integrin [integral to membrane] + TGFBR1 -> alphav/beta8 Integrin/TGFBR1 [integral to membrane]
Where:
  alphav/beta8 Integrin = complex of alphaV Integrin (ITGAV), beta8 Integrin (ITGB8)
  alphav/beta8 Integrin/TGFBR1 = complex of alphaV Integrin (ITGAV), TGFBR1, beta8 Integrin (ITGB8)
References, PMID: 16157875, 11970960, 15920172

Step 5: Complex assembly
Equation: CYR61 (CCN1) + alphav/beta5 Integrin [integral to membrane] -> alphav/beta5 Integrin/CYR61 [integral to membrane]
Where:
  alphav/beta5 Integrin/CYR61 = complex of CYR61 (CCN1), beta5 Integrin (ITGB5), alphaV Integrin (ITGAV)
References, PMID: 11287419

Step 6: Complex assembly
Equation: Syndecan-1 (SDC1) + alphav/beta5 Integrin [integral to membrane] -> alphav/beta5 Integrin/Syndecan-1 [integral to membrane]
Where:
  alphav/beta5 Integrin/Syndecan-1 = complex of beta5 Integrin (ITGB5), Syndecan-1 (SDC1), alphaV Integrin (ITGAV)
References, PMID: 19255147

Step 7: Complex assembly
Equation: Fibrillin-1 (FBN1) + alphav/beta6 Integrin [integral to membrane] -> alphav/beta6 Integrin/Fibrillin-1 [integral to membrane]
Where:
  alphav/beta6 Integrin/Fibrillin-1 = complex of Fibrillin-1 (FBN1), alphaV Integrin (ITGAV), beta6 Integrin (ITGB6)
References, PMID: 17158881

Step 8: Complex assembly
Equation: Vitronectin (VTN) [extracellular matrix] + alphav/beta8 Integrin [integral to membrane] -> alphav/beta8 Integrin/Vitronectin [integral to membrane]
Where:
  alphav/beta8 Integrin/Vitronectin = complex of Vitronectin (VTN), alphaV Integrin (ITGAV), beta8 Integrin (ITGB8)
References, PMID: 11156415, 7525578, 1918072, 16690620, 10564645

Step 9: Complex assembly
Equation: Fibronectin [extracellular matrix] + alpha4/beta7 Integrin [integral to membrane] -> alpha4/beta7 Integrin/Fibronectin [integral to membrane]
Where:
  alpha4/beta7 Integrin = complex of beta7 Integrin (ITGB7), alpha4 Integrin (ITGA4)
  alpha4/beta7 Integrin/Fibronectin = complex of beta7 Integrin (ITGB7), 2 Fibronectin (FN1), alpha4 Integrin (ITGA4)
References, PMID: 8634433, 1373725, 1372909, 7689608

Step 10: Complex assembly
Equation: Del1 (EDIL3) + alphav/beta5 Integrin [integral to membrane] -> alphav/beta5 Integrin/Del1 [integral to membrane]
Where:
  alphav/beta5 Integrin/Del1 = complex of beta5 Integrin (ITGB5), alphaV Integrin (ITGAV), Del1 (EDIL3)
References, PMID: 12840057

Step 11: Complex assembly
Equation: alpha4/beta7 Integrin [integral to membrane] + MAdCAM-1 (dimer) -> alpha4/beta7 Integrin/MAdCAM-1 (dimer) [integral to membrane]
Where:
  MAdCAM-1 (dimer) = complex of 2 MAdCAM-1 (MADCAM1)
  alpha4/beta7 Integrin/MAdCAM-1 (dimer) = complex of beta7 Integrin (ITGB7), alpha4 Integrin (ITGA4), 2 MAdCAM-1 (MADCAM1)
References, PMID: 18308860, 7687523, 21098296, 8912000, 7512373

Step 12: Complex assembly
Equation: Vitronectin (VTN) [extracellular matrix] + alphav/beta5 Integrin [integral to membrane] -> alphav/beta5 Integrin/Vitronectin [integral to membrane]
Where:
  alphav/beta5 Integrin/Vitronectin = complex of Vitronectin (VTN), beta5 Integrin (ITGB5), alphaV Integrin (ITGAV)
References, PMID: 1694173, 8816906, 19811096, 9443892, 7678549, 7523414

Step 13: Complex assembly
Equation: alpha4/beta7 Integrin [integral to membrane] + VCAM1 -> alpha4/beta7 Integrin/VCAM1 [integral to membrane]
Where:
  alpha4/beta7 Integrin/VCAM1 = complex of beta7 Integrin (ITGB7), alpha4 Integrin (ITGA4), VCAM1
References, PMID: 20971926, 1373725, 1372909, 7689608, 10627468

Step 14: Complex assembly
Equation: Vitronectin (VTN) [extracellular matrix] + alphav/beta6 Integrin [integral to membrane] -> alphav/beta6 Integrin/Vitronectin [integral to membrane]
Where:
  alphav/beta6 Integrin/Vitronectin = complex of Vitronectin (VTN), alphaV Integrin (ITGAV), beta6 Integrin (ITGB6)
References, PMID: 9664040

Participating genes (17): CCN1, EDIL3, FBN1, FN1, ITGA4, ITGAV, ITGB5, ITGB6, ITGB7, ITGB8, MADCAM1, PLAU, PLAUR, SDC1, TGFBR1, VCAM1, VTN